MNXR206021: reaction in the MetaNetX namespace

Reaction: lovastatin-hydroxyacid form + O2 + NADPH = NADP(+) + 6'-beta-hydroxy-lovastatin-acid form + H2O
Not balanced or not checked.

The same reaction in each source database:
- VMH LVSTACOXD6Hhep: O2 + h + Nicotinamide adenine dinucleotide phosphate - reduced + lovastatin-hydroxyacid form => Water + Nicotinamide adenine dinucleotide phosphate + 6-beta-hydroxy-lovastatin-acid form
